Data on one enzyme class from the literature (BRENDA)
Reaction: ATP + 3-({[(2R,3R)-3-carbamoyloxiran-2-yl]carbonyl}amino)-L-alanine + L-valine = ADP + phosphate + 3-({[(2R,3R)-3-carbamoyloxiran-2-yl]carbonyl}amino)-L-alanyl-L-valine
Substrates and products in Pantoea agglomerans: ATP + 3-[[(2E)-4-amino-4-oxobut-2-enoyl]amino]-L-alanine + L-isoleucine -> ADP + phosphate + 3-(((2E)-4-amino-4-oxobut-2-enoyl)amino)-L-alanyl-L-isoleucine [Hollenhorst 2009]; ATP + 3-[[(2E)-4-amino-4-oxobut-2-enoyl]amino]-L-alanine + L-leucine -> ADP + phosphate + 3-(((2E)-4-amino-4-oxobut-2-enoyl)amino)-L-alanyl-L-leucine [Hollenhorst 2009]; ATP + 3-[[(2E)-4-amino-4-oxobut-2-enoyl]amino]-L-alanine + L-valine -> ADP + phosphate + 3-(((2E)-4-amino-4-oxobut-2-enoyl)amino)-L-alanyl-L-valine [Hollenhorst 2009]; DdaF will not accept Nbeta-fumaroyl-diaminopropionate or Nalpha-fumaramoyl-diaminopropionate. The enzyme requires the fumaroyl moiety to be first converted to the fumaramoyl half amide in Nbeta-fumaramoyl-diaminopropionate [Hollenhorst 2009]; ATP + 3-((((2R,3R)-3-carboxyoxiran-2-yl)carbonyl)amino)-L-alanine + L-valine -> ADP + phosphate + 3-((((2R,3R)-3-carboxyoxiran-2-yl)carbonyl)amino)-L-alanyl-L-valine (i.e. N-beta-epoxysuccinamoyl-2,3-diaminopropionate. DdaF can catalyze the ligation of both Nbeta-trans-epoxysuccinamoyl-diaminopropionate diastereomers to Val to produce the Nbeta-trans-epoxysuccinamoyl-diaminopropionate-L-valine dipeptide antibiotics. DdaF uses (R,R)-Nbeta-trans-epoxysuccinamoyl-diaminopropionate as a saturable substrate, whereas saturation is not achieved with (S,S)-Nbeta-trans-epoxysuccinamoyl-diaminopropionate at concentrations up to 590 microM; product: product is a natural antibiotic) [Hollenhorst 2010]; ATP + 3-[[(2E)-4-amino-4-oxobut-2-enoyl]amino]-L-alanine + L-valine -> ADP + phosphate + 3-[[(2E)-4-amino-4-oxobut-2-enoyl]amino]-L-alanyl-L-valine (i.e. Nbeta-fumaramoyl-diaminopropionate) [Hollenhorst 2010]
Inhibitors (-) in Pantoea agglomerans: Nbeta-fumaramoyl-diaminopropionate (substrate inhibition above 0.5 mM) [Hollenhorst 2009]
KM in Pantoea agglomerans: 0.26 mM for L-valine (pH 8.0, 22°C) [Hollenhorst 2009]; 0.83 mM for L-isoleucine (pH 8.0, 22°C) [Hollenhorst 2009]; 7.82 mM for L-leucine (pH 8.0, 22°C) [Hollenhorst 2009]; 0.053 mM for 3-((((2R,3R)-3-carboxyoxiran-2-yl)carbonyl)amino)-L-alanine (pH 8.0, 22°C) [Hollenhorst 2010]; 0.072 mM for 3-[[(2E)-4-amino-4-oxobut-2-enoyl]amino]-L-alanine (pH 8.0, 22°C) [Hollenhorst 2010]
kcat in Pantoea agglomerans: 0.3 s-1 for 3-[[(2E)-4-amino-4-oxobut-2-enoyl]amino]-L-alanine (pH 8.0, 22°C) [Hollenhorst 2010]; 3 s-1 for 3-((((2R,3R)-3-carboxyoxiran-2-yl)carbonyl)amino)-L-alanine (pH 8.0, 22°C) [Hollenhorst 2010]
kcat/KM in Pantoea agglomerans: 4.83 mM-1 s-1 for 3-[[(2E)-4-amino-4-oxobut-2-enoyl]amino]-L-alanine (pH 8.0, 22°C) [Hollenhorst 2010]; 56.7 mM-1 s-1 for 3-((((2R,3R)-3-carboxyoxiran-2-yl)carbonyl)amino)-L-alanine (pH 8.0, 22°C) [Hollenhorst 2010]
Function in Pantoea agglomerans: physiological function (gene DdaF belongs to the dapdiamide antibiotic biosynthetic gene cluster. DdaF acts as a second ATP-dependent amide ligase, cleaving ATP to ADP and Pi during amide bond formation. DdaF adds Val, Ile, or Leu to the carboxylate of fumaramoyl-2,3-diaminopropionate to make the three dapdiamides A-C. To build the dapdiamide antibiotic scaffold, amidation must occur on the fumaroyl-diaminopropionate scaffold, after DdaG action but before DdaF catalysis) [Hollenhorst 2009]
Cloning in Pantoea agglomerans: expression in Escherichia coli [Hollenhorst 2009]

Enzyme: EC 6.3.2.47: dapdiamide synthase.
Class: Ligases > Forming carbon-nitrogen bonds > Acid—amino-acid ligases (peptide synthases)
Synonyms: DdaF, {[(2E)-4-amino-4-oxobut-2-enoyl]amino}-L-alanine:L-valine ligase (ADP-forming)
BRENDA pathways: dapdiamides biosynthesis
MetaCyc pathways: dapdiamides biosynthesis
Protein in Pantoea agglomerans: ddaF (E2JA31) [Hollenhorst 2009, Hollenhorst 2010]
Names used in Pantoea agglomerans: DdaF [Hollenhorst 2009]

References:
[Hollenhorst 2009] Hollenhorst, M.A.; Clardy, J.; Walsh, C.T. The ATP-dependent amide ligases DdaG and DdaF assemble the fumaramoyl-dipeptide scaffold of the dapdiamide antibiotics (2009), Biochemistry, 48, 10467-10472.
[Hollenhorst 2010] Hollenhorst, M.A.; Bumpus, S.B. Matthews, M.L.; Bollinger, J.M.Jr.; Kelleher, N.L.; Walsh, C.T.: The nonribosomal peptide synthetase enzyme DdaD tethers N(beta)-fumaramoyl-l-2,3-diaminopropionate for Fe(II)/alpha-ketoglutarate-dependent epoxidation by DdaC during dapdiamide antibiotic biosynthesis (2010), J. Am. Chem. Soc., 132, 15773-15781.